Organism: Trichodesmium erythraeum (strain IMS101)

Member: D-alanine--D-alanine ligase, gene ddl (Tery_4217), UniProt Q10X06, EC 6.3.2.4
  2 D-alanine + ATP = D-alanyl-D-alanine + ADP + phosphate + H(+) [RHEA:11224]
  Cofactors: Mg(2+), Mn(2+)
  Location: Cytoplasm
  Function: Cell wall formation.
  Evidence for the pathway: by sequence model
Member: UDP-N-acetylmuramate--L-alanine ligase, gene murC (Tery_4029), UniProt Q10XH7, EC 6.3.2.8
  UDP-N-acetyl-alpha-D-muramate + L-alanine + ATP = UDP-N-acetyl-alpha-D-muramoyl-L-alanine + ADP + phosphate + H(+) [RHEA:23372]
  Location: Cytoplasm
  Function: Cell wall formation.
  Evidence for the pathway: by sequence model
Member: UDP-N-acetylmuramoylalanine--D-glutamate ligase, gene murD (Tery_4482), UniProt Q10WA5, EC 6.3.2.9
  UDP-N-acetyl-alpha-D-muramoyl-L-alanine + D-glutamate + ATP = UDP-N-acetyl-alpha-D-muramoyl-L-alanyl-D-glutamate + ADP + phosphate + H(+) [RHEA:16429]
  Location: Cytoplasm
  Evidence for the pathway: by sequence model
Member: UDP-N-acetylglucosamine--N-acetylmuramyl-(pentapeptide) pyrophosphoryl-undecaprenol N-acetylglucosamine transferase, gene murG (Tery_0207), UniProt Q119X8, EC 2.4.1.227
  di-trans,octa-cis-undecaprenyl diphospho-N-acetyl-alpha-D-muramoyl-L-alanyl-D-glutamyl-meso-2,6-diaminopimeloyl-D-alanyl-D-alanine + UDP-N-acetyl-alpha-D-glucosamine = di-trans,octa-cis-undecaprenyl diphospho-[N-acetyl-alpha-D-glucosaminyl-(1->4)]-N-acetyl-alpha-D-muramoyl-L-alanyl-D-glutamyl-meso-2,6-diaminopimeloyl-D-alanyl-D-alanine + UDP + H(+) [RHEA:31227]
  Location: Cell inner membrane; Peripheral membrane protein; Cytoplasmic side
  Function: Cell wall formation. Catalyzes the transfer of a GlcNAc subunit on undecaprenyl-pyrophosphoryl-MurNAc-pentapeptide (lipid intermediate I) to form undecaprenyl-pyrophosphoryl-MurNAc-(pentapeptide)GlcNAc (lipid intermediate II).
  Evidence for the pathway: by sequence model
Member: Glutamate racemase, gene murI (Tery_0161), UniProt Q11A19, EC 5.1.1.3
  L-glutamate = D-glutamate [RHEA:12813]
  Function: Provides the (R)-glutamate required for cell wall biosynthesis.
  Evidence for the pathway: by sequence model

Pathway: peptidoglycan biosynthesis (cell wall biogenesis) in Trichodesmium erythraeum (strain IMS101).
